Arginine and proline metabolism in Acinetobacter baumannii AYE
Subsystem of iCN718, a genome-scale metabolic model of Acinetobacter baumannii AYE. It holds 18 reactions and 13 genes.

- Creatinine + H2O <-> Sarcosine + Urea CH4N2O in the cytosol. CADH, encoded by p3ABAYE0029.
- L 1 Pyrroline 3 hydroxy 5 carboxylate C5H6NO3 + NADH -> Trans 4 Hydroxy L proline + NAD+ in the cytosol. PY5CCR, encoded by ABAYE_RS12710 or ABAYE_RS15715.
- L 1 Pyrroline 3 hydroxy 5 carboxylate C5H6NO3 + NADPH -> Trans 4 Hydroxy L proline + NADP+ in the cytosol. PY5CCR2, encoded by ABAYE_RS12710 or ABAYE_RS15715.
- L-Proline <-> D-Proline in the cytosol. PROR, encoded by ABAYE_RS12025.
- L-Arginine + Succinyl-CoA -> CoA + H+ + N2-Succinyl-L-arginine in the cytosol. Arginine succinyltransferase (EC 2.3.1.109), encoded by ABAYE_RS02285.
- 2 H2O + 2 H+ + N2-Succinyl-L-arginine -> CO2 + 2 Ammonium + N2-Succinyl-L-ornithine in the cytosol. Succinylarginine dihydrolase (EC 3.5.3.23), encoded by ABAYE_RS02295.
- 2-Oxoglutarate + N2-Succinyl-L-ornithine -> L-Glutamate + N2-Succinyl-L-glutamate 5-semialdehyde in the cytosol. Succinylornithine transaminase (EC 2.6.1.81), encoded by ABAYE_RS02280.
- L-Glutamate + H+ + NADH -> L-Glutamate 5-semialdehyde + NAD+ + Phosphate in the cytosol. P5CCD, encoded by putA [ABAYE_RS10755].
- H2O + NAD+ + N2-Succinyl-L-glutamate 5-semialdehyde -> 2 H+ + NADH + N2-Succinyl-L-glutamate in the cytosol. Succinylglutamic semialdehyde dehydrogenase (EC 1.2.1.71), encoded by ABAYE_RS02290.
- H2O + N2-Succinyl-L-glutamate -> L-Glutamate + Succinate in the cytosol. Succinylglutamate desuccinylase (EC 3.5.1.96), encoded by ABAYE_RS02300.
- L-Arginine + ATP C10H12N5O13P3 + TRNA(Arg) <-> AMP C10H12N5O7P + L-Arginyl-tRNA(Arg) + Diphosphate in the cytosol. Arginyl-tRNA synthetase (EC 6.1.1.19), encoded by ABAYE_RS18530.
- FAD + L-Proline -> 1-Pyrroline-5-carboxylate + FADH2 + H+ in the cytosol. Proline dehydrogenase (EC 1.5.-.-, 1.5.99.8), encoded by putA [ABAYE_RS10755].
- 1-Pyrroline-5-carboxylate + 2 H2O + NAD+ -> L-Glutamate + H+ + NADH in the cytosol. 1-pyrroline-5-carboxylate dehydrogenase (EC 1.5.1.12, 1.2.1.88), encoded by putA [ABAYE_RS10755].
- L 1 Pyrroline 3 hydroxy 5 carboxylate C5H6NO3 + 2 H2O + NAD+ -> L erythro 4 Hydroxyglutamate C5H8NO5 + H+ + NADH in the cytosol. L-1-pyrroline-3-hydroxy-5-carboxylate dehydrogenase (EC 1.5.1.12, 1.2.1.88), encoded by putA [ABAYE_RS10755].
- 2-Oxoglutarate + L erythro 4 Hydroxyglutamate C5H8NO5 -> 4 Hydroxy 2 oxoglutarate C5H4O6 + L-Glutamate in the cytosol. L erythro 4 Hydroxyglutamate2 oxoglutarate aminotransferase (EC 2.6.1.23), encoded by ABAYE_RS05270.
- L erythro 4 Hydroxyglutamate C5H8NO5 + NAD+ <-> L 4 Hydroxyglutamate semialdehyde + NADH in the cytosol. P5CDEG, encoded by putA [ABAYE_RS10755].
- ATP C10H12N5O13P3 + L-Proline + TRNA(Pro) -> AMP C10H12N5O7P + Diphosphate + L-Prolyl-tRNA(Pro) in the cytosol. Prolyl-tRNA synthetase (EC 6.1.1.15), encoded by ABAYE_RS03855.
- L 1 Pyrroline 3 hydroxy 5 carboxylate C5H6NO3 + 2 H2O + NADP+ -> L erythro 4 Hydroxyglutamate C5H8NO5 + H+ + NADPH in the cytosol. PY5CDHE, encoded by putA [ABAYE_RS10755].